MNXR202038: flavin-containing monooxygenase

Reaction: NADH + H(+) + hypotaurine + O2 = taurine + NAD(+) + H2O
Mass and charge balanced.
Compounds:
- NADH (MNXM10; chebi:57945), C21H27N7O14P2, charge -2, SMILES NC(=O)C1=CN([C@@H]2O[C@H](COP(=O)([O-])OP(=O)([O-])OC[C@H]3O[C@@H](N4C=NC5=C4N=CN=C5N)[C@H](O)[C@@H]3O)[C@@H](O)[C@H]2O)C=CC1
- H(+) (MNXM1; mnx:PROTON), H, charge 1, SMILES [H+]
- hypotaurine (MNXM726; chebi:57853), C2H7NO2S, charge 0, SMILES [NH3+]CCS(=O)[O-]
- O2 (MNXM735438; chebi:15379), O2, charge 0, SMILES O=O
- taurine (MNXM282; chebi:507393), C2H7NO3S, charge 0, SMILES [NH3+]CCS(=O)(=O)[O-]
- NAD(+) (MNXM8; chebi:57540), C21H26N7O14P2, charge -1, SMILES NC(=O)C1=CC=C[N+]([C@@H]2O[C@H](COP(=O)([O-])OP(=O)([O-])OC[C@H]3O[C@@H](N4C=NC5=C4N=CN=C5N)[C@H](O)[C@@H]3O)[C@@H](O)[C@H]2O)=C1
- H2O (WATER; mnx:WATER), H2O, charge 0, SMILES [H]O[H]
EC numbers: 1.14.13.8 (flavin-containing monooxygenase)

The same reaction in each source database:
- Rhea 74111: hypotaurine + NADH + O2 + H(+) = taurine + NAD(+) + H2O
